Pathway figure: Identification and Characterization of AUXIN Response Factor Gene Family Reveals Their Regulatory Network to Respond the Multi-Hormones Crosstalk during GA-Induced Grape Parthenocarpic Berry
Paper: Identification and Characterization of AUXIN Response Factor Gene Family Reveals Their Regulatory Network to Respond the Multi-Hormones Crosstalk during GA-Induced Grape Parthenocarpic Berry. Zilu Sheng, et al. Int J Mol Sci. 2022 Oct;23(19):11108. PMC9569648, F9
Possible Homo sapiens genes, matched automatically to the figure's text: HK1, ACO1, ACO2

Caption: The molecular network of VvARFs mediating plant hormone interaction to regulate plant growth and development. The genes involved in CTK signaling pathway are represented by blue box; The genes involved in SA signaling pathway are represented by orange box; The genes involved in IAA signaling pathway are represented by green box; The genes involved in ETH signaling pathway are represented by yellow box; The genes involved in ABA signaling pathway are represented by grey box.
